EC 3.5.5.8: thiocyanate hydrolase

Class: Hydrolases (EC 3.-.-.-) > Acting on carbon-nitrogen bonds, other than peptide bonds (EC 3.5.-.-) > In nitriles (EC 3.5.5.-)
Reaction catalysed:
- thiocyanate + H2O + 2 H(+) = carbonyl sulfide + NH4(+)
Rhea reactions: thiocyanate + H2O + 2 H(+) = carbonyl sulfide + NH4(+) (RHEA:21464)
Comments:
- The enzyme from Thiobacillus thioparus catalyzes the first step in the degradation of thiocyanate.
Cofactors recorded on its proteins: Co(3+) (1)
Pathways recorded on its proteins:
- Organosulfur degradation; thiocyanate degradation (3)

Swiss-Prot proteins (3 in 1 organisms):
- Thiobacillus thioparus: scnA (O66187), scnB (O66186), scnC (O66188)
